One subsystem of OptFlux repository model iSR432, a genome-scale metabolic model of an organism that the file does not name: 1 reaction.

1. dCTPdeaminase, EC 3.5.4.13
   CTP C9H12N3O14P3 + H+ + H2O => Ammonium + UTP C9H11N2O15P3  (cytosol)

Subsystem: N - others